Relations of Homo sapiens PAPSS1 in Recon X, through Pathway Commons
Pathway Commons derived these pairs by rule from the database's reactions. Any PMIDs belong to those reactions, and may not test the pair.

PAPSS1 catalyses a step that follows the step catalysed by AKR1C4 [PMID 1119805, 2383427, 11931637, 12716056]; PAPSS2 [PMID 2537056, 9576487, 9668121, 9771708, 10679223, 11931637 and 1 more]; SLC13A1 [PMID 9576487, 9668121, 9771708, 10535998, 10679223, 10811962 and 2 more]; SLC13A4 [PMID 9576487, 9668121, 9771708, 10535998, 11161786, 11931637 and 2 more]; SLC25A10 [PMID 4441366, 9576487, 9668121, 9771708, 10585886, 11931637 and 2 more]; SLC26A1 [PMID 7923357, 9576487, 9668121, 9771708, 11931637, 12713736 and 3 more]; SLC26A11 [PMID 9576487, 9668121, 9771708, 11931637, 12626430, 12716056 and 1 more]; SLC26A2 [PMID 7923357, 9576487, 9668121, 9771708, 11931637, 12713736 and 3 more]; SLC26A3 [PMID 11931637, 12716056, 12759755]; SLC26A7 [PMID 11931637, 12716056, 12759755]; SLC26A9 [PMID 11931637, 12716056, 12759755]; STS [PMID 1606923, 2668275, 2969800, 6957717, 9668121, 10049998 and 3 more]; SUOX [PMID 956383, 9668121, 11931637, 12716056, 14729666]; UROD [PMID 4424886, 4441366, 5099217, 8329439, 10585886, 11931637 and 2 more].
PAPSS1 catalyses a step that precedes the step catalysed by GAL3ST1 [PMID 1330860, 8830034, 9668121, 11931637, 12716056]; PAPSS2 [PMID 2537056, 9576487, 9668121, 9714015, 9771708, 10679223 and 3 more]; SLC35B2 [PMID 8619989, 9576487, 9668121, 9771708, 11931637, 12716056 and 2 more]; SULT1A2 [PMID 447677, 8697101, 9566739, 9576487, 9668121, 9771708 and 8 more]; SULT1E1 [PMID 1588921, 2268288, 6950087, 7678732, 7779757, 8126143 and 18 more]; SULT2A1 [PMID 1588921, 2268288, 6950087, 7589785, 7678732, 7779757 and 23 more]; SULT2B1 [PMID 2268288, 8185618, 9576487, 9668121, 9771708, 9799594 and 7 more]; SULT4A1 [PMID 8126143, 8697101, 8767510, 9463486, 9566739, 9576487 and 11 more].
PAPSS1 controls consumption of 5'-adenylyl sulfate(2-) [PMID 9576487, 9668121, 9771708, 11931637, 12716056]; adenylyl selenate [PMID 2537056, 9668121, 10679223]; selenate [PMID 10679223]; sulfate [PMID 9576487, 9668121, 9771708, 11931637, 12716056].
PAPSS1 controls production of 3'-phosphoadenylyl selenate [PMID 2537056, 9668121, 10679223]; 3'-phosphonato-5'-adenylyl sulfate(4-) [PMID 9576487, 9668121, 9771708, 11931637, 12716056]; 5'-adenylyl sulfate(2-) [PMID 9576487, 9668121, 9771708, 11931637, 12716056]; adenylyl selenate [PMID 2537056, 9668121, 10679223].